Organism: Neisseria meningitidis serogroup C / serotype 2a (strain ATCC 700532 / DSM 15464 / FAM18)

Sub-pathway: L-serine from 3-phospho-D-glycerate
Step 2 of 3: Phosphoserine aminotransferase, gene serC (NMC1554), UniProt A1KV48, EC 2.6.1.52
  O-phospho-L-serine + 2-oxoglutarate = 3-phosphooxypyruvate + L-glutamate [RHEA:14329]
  4-(phosphooxy)-L-threonine + 2-oxoglutarate = (R)-3-hydroxy-2-oxo-4-phosphooxybutanoate + L-glutamate [RHEA:16573]
  Cofactors: pyridoxal 5'-phosphate
  Location: Cytoplasm
  Function: Catalyzes the reversible conversion of 3-phosphohydroxypyruvate to phosphoserine and of 3-hydroxy-2-oxo-4-phosphonooxybutanoate to phosphohydroxythreonine.
  Evidence for the pathway: by sequence model

Pathway: L-serine biosynthesis (amino-acid biosynthesis) in Neisseria meningitidis serogroup C / serotype 2a (strain ATCC 700532 / DSM 15464 / FAM18).
